Organism: Homo sapiens

Regulation collected from pathway and interaction resources:
MYO3A (Myosin-IIIa) acts on [this gene product] [HPRD, PhosphoPoint, SPIKE; PMID 16169070]
AR (Androgen receptor) regulates transcription of [this gene product] [HTRIdb; PMID 20610535]
Binding partners, no direction known: AHSP [HPRD, SPIKE; PMID 16169070]; ANKHD1 [HPRD, SPIKE; PMID 16169070, 16713569]; APOD [HPRD, SPIKE; PMID 16169070]; CEBPG [HPRD, SPIKE; PMID 16189514]; DGKZ [HPRD, SPIKE; PMID 16169070]; MYO9A [HPRD, SPIKE; PMID 16169070]; PSMC2 [HPRD, SPIKE; PMID 16169070]; RPL7A [HPRD, SPIKE; PMID 16169070]; SCMH1 [HPRD, SPIKE; PMID 16169070, 16713569]; THAP1 [HPRD, SPIKE; PMID 16189514, 16713569]; UQCRQ [HPRD, SPIKE; PMID 16169070]; WDR89 [HPRD, SPIKE; PMID 16169070]; ZNF410 [HPRD, SPIKE; PMID 16169070]

Intercellular roles and location: intracellular

Target: POLR2M
Identifier: Q6EEV4
Protein name: DNA-directed RNA polymerase II subunit GRINL1A, isoforms 4/5